3,4',5-trihydroxystilbene biosynthesis in Petunia hybrida (Petunia)

Class: Phytoalexin biosynthesis

Sub-pathway: 3,4',5-trihydroxystilbene from trans-4-coumarate
Step 1 of 2: 4-coumarate:CoA ligase 1, gene 4CL1, UniProt I3PB37, EC 6.2.1.12, 6.2.1.-, 6.2.1.25
  (E)-4-coumarate + ATP + CoA => (E)-4-coumaroyl-CoA + AMP + diphosphate [RHEA:19641] PMID:22649270
  (E)-caffeate + ATP + CoA => (E)-caffeoyl-CoA + AMP + diphosphate [RHEA:36299] PMID:22649270
  benzoate + ATP + CoA => benzoyl-CoA + AMP + diphosphate [RHEA:10132] PMID:22649270
  (E)-cinnamate + ATP + CoA => (E)-cinnamoyl-CoA + AMP + diphosphate [RHEA:64788] PMID:22649270
  (E)-ferulate + ATP + CoA => (E)-feruloyl-CoA + AMP + diphosphate [RHEA:36251] PMID:22649270
  Location: Cytoplasm, cytosol
  Function: Catalyzes the formation of CoA esters of trans-cinnamic acid, 4-coumaric acid, ferulic acid, benzoic acid and caffeic acid.
  Evidence for the pathway: experimental (PMID:22649270)
Step 1 of 2: Trans-cinnamate:CoA ligase, peroxisomal, gene CNL, UniProt I3PB36, EC 6.2.1.-, 6.2.1.12
  (E)-4-coumarate + ATP + CoA => (E)-4-coumaroyl-CoA + AMP + diphosphate [RHEA:19641] PMID:22649270
  (E)-caffeate + ATP + CoA => (E)-caffeoyl-CoA + AMP + diphosphate [RHEA:36299] PMID:22649270
  (E)-cinnamate + ATP + CoA => (E)-cinnamoyl-CoA + AMP + diphosphate [RHEA:64788] PMID:22649270
  Cofactors: K(+)
  Location: Peroxisome
  Evidence for the pathway: experimental (PMID:22649270)
